3,3'-dimethylbisphenol A
Homo sapiens, Comparative Toxicogenomics Database, MeSH C000730511

3,3'-dimethylbisphenol A results in decreased activity of protein:
- HSD3B1 (PMID 39313105)

Effects on cell and tissue processes:
- 3,3'-dimethylbisphenol A results in decreased cellular metabolic process, in Adrenal Cortex, Cell Line, Tumor (PMID 33753083)
- 3,3'-dimethylbisphenol A affects progesterone secretion, in Trophoblasts, Cell Line, Tumor (PMID 39313105)
- [3,3'-dimethylbisphenol A affects progesterone secretion] which results in decreased secretion of Progesterone, in Trophoblasts, Cell Line, Tumor (PMID 39313105)
- 3,3'-dimethylbisphenol A affects testosterone biosynthetic process, in Adrenal Cortex, Cell Line, Tumor (PMID 33753083)
- [3,3'-dimethylbisphenol A affects testosterone biosynthetic process] which results in decreased abundance of Testosterone, in Adrenal Cortex, Cell Line, Tumor (PMID 33753083)
- 3,3'-dimethylbisphenol A results in decreased testosterone dehydrogenase [NAD(P)] activity, in Placenta, Microsomes (PMID 39313105)
- [3,3'-dimethylbisphenol A results in decreased testosterone dehydrogenase [NAD(P)] activity] which results in decreased activity of HSD3B1 protein, in Placenta, Microsomes (PMID 39313105)
